One subsystem of iEC042_1314, a genome-scale metabolic model of Escherichia coli 042: 180 reactions and 156 genes.

1. 3-hydroxycinnamate hydroxylase, EC 1.14.13.127
   3-hydroxycinnamic acid + H+ + NADH + O2 → 2,3-dihydroxicinnamic acid + H2O + NAD+  (cytosol)
   Genes: mhpA [EC042_0384]

2. 2,3-dihydroxycinnamate 1,2-dioxygenase, EC 1.13.11.16
   2,3-dihydroxicinnamic acid + O2 → H+ + 2-hydroxy-6-ketononatrienedioate  (cytosol)
   Genes: mhpB [EC042_0385]

3. 2-hydroxy-6-ketononotrienedioate hydrolase, EC 3.7.1.14
   H2O + 2-hydroxy-6-ketononatrienedioate → Fumarate + H+ + 2-Oxopent-4-enoate  (cytosol)
   Genes: mhpC [EC042_0386]

4. 2-oxopent-4-enoate hydratase, EC 4.2.1.80
   H2O + 2-Oxopent-4-enoate → 4-Hydroxy-2-oxopentanoate  (cytosol)
   Genes: mhpD [EC042_0387]

5. 4-hydroxy-2-oxopentanoate aldolase, EC 4.1.3.39, 4.1.2.n4
   4-Hydroxy-2-oxopentanoate → Acetaldehyde + Pyruvate  (cytosol)
   Genes: mhpE [EC042_0389]

6. Aldehyde dehydrogenase (acetaldehyde, NAD), EC 1.2.1.3, 1.2.1.5
   Acetaldehyde + H2O + NAD+ → Acetate + 2 H+ + NADH  (cytosol)
   Genes: puuC [EC042_1428]

7. Aldehyde dehydrogenase (acetaldehyde, NADP), EC 1.2.1.4, 1.2.1.-, 1.2.1.5
   Acetaldehyde + H2O + NADP+ → Acetate + 2 H+ + NADPH  (cytosol)
   Genes: aldB [EC042_3898]

8. 2-dehydro-3-deoxy-6-phosphogalactonate aldolase, EC 4.1.2.21, 4.1.2.55
   2-Dehydro-3-deoxy-D-galactonate 6-phosphate ⇌ Glyceraldehyde 3-phosphate + Pyruvate  (cytosol)
   Genes: dgoA [EC042_4049]

9. Tagatose-bisphosphate aldolase, EC 4.1.2.40
   D-Tagatose 1,6-biphosphate ⇌ Dihydroxyacetone phosphate + Glyceraldehyde 3-phosphate  (cytosol)
   Genes: (agaZ [EC042_3423] and agaY [EC042_3431]) or (gatZ [EC042_2327] and gatY [EC042_2328])

10. L-fuculose 1-phosphate aldolase, EC 4.1.2.17
   L-Fuculose 1-phosphate ⇌ Dihydroxyacetone phosphate + L-Lactaldehyde  (cytosol)
   Genes: fucA [EC042_2998]

11. Glycerol-3-phosphate dehydrogenase (NADP), EC 1.1.1.94
   Glycerol 3-phosphate + NADP+ ⇌ Dihydroxyacetone phosphate + H+ + NADPH  (cytosol)
   Genes: gpsA [EC042_3918]

12. Rhamnulose-1-phosphate aldolase, EC 4.1.2.19
   L-Rhamnulose 1-phosphate ⇌ Dihydroxyacetone phosphate + L-Lactaldehyde  (cytosol)
   Genes: rhaD [EC042_4275]

13. Lactaldehyde dehydrogenase, EC 1.2.1.22
   H2O + L-Lactaldehyde + NAD+ → 2 H+ + L-Lactate + NADH  (cytosol)
   Genes: aldA [EC042_1546]

14. Lacaldehyde reductase (S-propane-1,2-diol forming), EC 1.1.1.77
   H+ + L-Lactaldehyde + NADH ⇌ (S)-Propane-1,2-diol + NAD+  (cytosol)
   Genes: fucO [EC042_2997]

15. Methylisocitrate lyase, EC 4.1.3.30
   Methylisocitrate ⇌ Pyruvate + Succinate  (cytosol)
   Genes: prpB [EC042_0367]

16. Propanoyl-CoA: succinate CoA-transferase, EC 2.8.3.1
   Propanoyl-CoA + Succinate → Propionate (n-C3:0) + Succinyl-CoA  (cytosol)
   Genes: EC042_3129

17. Acetate-CoA ligase (ADP-forming), EC 6.2.1.13
   ATP + CoA + Propionate (n-C3:0) → ADP + Phosphate + Propanoyl-CoA  (cytosol)
   Genes: acs [EC042_4440]

18. 2-methylcitrate synthase, EC 2.3.3.5
   H2O + Oxaloacetate + Propanoyl-CoA → 2-Methylcitrate + CoA + H+  (cytosol)
   Genes: prpC [EC042_0369]

19. 2-methylcitrate dehydratase, EC 4.2.1.79
   2-Methylcitrate → Cis-2-Methylaconitate + H2O  (cytosol)
   Genes: prpD [EC042_0370]

20. 2-methylisocitrate dehydratase, EC 4.2.1.99
   Cis-2-Methylaconitate + H2O ⇌ Methylisocitrate  (cytosol)
   Genes: acnB [EC042_0117]

21. Phosphate acetyltransferase, EC 2.3.1.8, 2.3.1.222
   Phosphate + Propanoyl-CoA → CoA + Propanoyl phosphate  (cytosol)
   Genes: pta [EC042_2538]

22. Propionate kinase, EC 2.7.2.15
   ADP + Propanoyl phosphate ⇌ ATP + Propionate (n-C3:0)  (cytosol)
   Genes: tdcD [EC042_3407]

23. Methylmalonyl-CoA mutase
   Succinyl-CoA → (S)-Methylmalonyl-CoA  (cytosol)
   Genes: sbm [EC042_3126]

24. Methylmalonyl-CoA decarboxylase, EC 4.1.1.9, 4.1.1.41
   H+ + (S)-Methylmalonyl-CoA → CO2 + Propanoyl-CoA  (cytosol)
   Genes: mmcD [EC042_3128]

25. Methylmalonyl-CoA mutase, EC 5.4.99.2
   Succinyl-CoA → (R)-Methylmalonyl-CoA  (cytosol)
   Genes: sbm [EC042_3126]

26. 3-(3-hydroxy-phenyl)propionate hydroxylase, EC 1.14.13.127
   3-(3-hydroxy-phenyl)propionate + H+ + NADH + O2 → 3-(2,3-Dihydroxyphenyl)propanoate + H2O + NAD+  (cytosol)
   Genes: mhpA [EC042_0384]

27. 2,3-dihydroxypheylpropionate 1,2-dioxygenase, EC 1.13.11.16
   3-(2,3-Dihydroxyphenyl)propanoate + O2 → H+ + 2-Hydroxy-6-oxonona-2,4-diene-1,9-dioate  (cytosol)
   Genes: mhpB [EC042_0385]

28. 2-hydroxy-6-ketonona-2,4-dienedioic acid hydrolase, EC 3.7.1.14
   H2O + 2-Hydroxy-6-oxonona-2,4-diene-1,9-dioate → H+ + 2-Oxopent-4-enoate + Succinate  (cytosol)
   Genes: mhpC [EC042_0386]

29. Arabinose-5-phosphate isomerase, EC 5.3.1.13
   D-Ribulose 5-phosphate ⇌ D-Arabinose 5-phosphate  (cytosol)
   Genes: kdsD [EC042_3487] or srlQ [EC042_2901]

30. Alpha-amylase
   1,4-alpha-D-glucan → Maltohexaose  (cytosol)
   Genes: amyA [EC042_2088]

31. Amylomaltase (maltohexaose), EC 2.4.1.25
   Maltose + Maltohexaose → D-Glucose + Maltoheptaose  (cytosol)
   Genes: malQ [EC042_3677]

32. D-glucose O-acetyltransferase, EC 2.3.1.79
   Acetyl-CoA + D-Glucose ⇌ 6-Acetyl-D-glucose + CoA  (cytosol)
   Genes: maa [EC042_0496]

33. Xylose isomerase, EC 5.3.1.5
   D-Glucose ⇌ D-Fructose  (cytosol)
   Genes: xylA [EC042_3871]

34. Hexokinase (D-fructose:ATP), EC 2.7.1.1, 2.7.1.4
   ATP + D-Fructose → ADP + D-Fructose 6-phosphate + H+  (cytosol)
   Genes: mak [EC042_0427]

35. D-fructose 6-phosphate phosphatase
   D-Fructose 6-phosphate + H2O → D-Fructose + Phosphate  (cytosol)
   Genes: EC042_0911

36. Mannose-6-phosphate isomerase, EC 5.3.1.8
   D-Mannose 6-phosphate ⇌ D-Fructose 6-phosphate  (cytosol)
   Genes: manA [EC042_1781]

37. Mannitol-1-phosphate 5-dehydrogenase, EC 1.1.1.17
   D-Mannitol 1-phosphate + NAD+ ⇌ D-Fructose 6-phosphate + H+ + NADH  (cytosol)
   Genes: mtlD [EC042_3907]

38. Sorbitol-6-phosphate dehydrogenase, EC 1.1.1.140
   NAD+ + D-Sorbitol 6-phosphate ⇌ D-Fructose 6-phosphate + H+ + NADH  (cytosol)
   Genes: srlD [EC042_2898]

39. Maltodextrin glucosidase (maltoheptaose), EC 3.2.1.20
   H2O + Maltoheptaose → D-Glucose + Maltohexaose  (cytosol)
   Genes: malZ [EC042_0435]

40. Maltodextrin glucosidase (maltohexaose), EC 3.2.1.20
   H2O + Maltohexaose → D-Glucose + Maltopentaose  (cytosol)
   Genes: malZ [EC042_0435]

41. Amylomaltase (maltopentaose), EC 2.4.1.25
   Maltose + Maltopentaose → D-Glucose + Maltohexaose  (cytosol)
   Genes: malQ [EC042_3677]

42. Maltodextrin phosphorylase (maltohexaose), EC 2.4.1.1
   Maltohexaose + Phosphate ⇌ D-Glucose 1-phosphate + Maltopentaose  (cytosol)
   Genes: malP [EC042_3678]

43. Maltodextrin phosphorylase (maltopentaose), EC 2.4.1.1
   Maltopentaose + Phosphate ⇌ D-Glucose 1-phosphate + Maltotetraose  (cytosol)
   Genes: malP [EC042_3678]

44. Maltodextrin phosphorylase (maltoheptaose), EC 2.4.1.1
   Maltoheptaose + Phosphate ⇌ D-Glucose 1-phosphate + Maltohexaose  (cytosol)
   Genes: malP [EC042_3678]

45. Phosphoglucomutase, EC 5.4.2.2, 5.4.2.8, 5.4.2.5
   D-Glucose 1-phosphate ⇌ D-Glucose 6-phosphate  (cytosol)
   Genes: EC042_2887 or pgm [EC042_0716]

46. Fructoselysine phosphate deglycase
   Fructoselysine Phosphate + H2O ⇌ D-Glucose 6-phosphate + L-Lysine  (cytosol)
   Genes: frlB [EC042_3633]

47. Alpha,alpha-trehalose-phosphate synthase (UDP-forming), EC 2.4.1.15
   D-Glucose 6-phosphate + UDPglucose → H+ + Alpha,alpha'-Trehalose 6-phosphate + UDP  (cytosol)
   Genes: otsA [EC042_2060]

48. Trehalose-6-phosphate hydrolase, EC 3.2.1.93, 3.2.1.122
   H2O + Alpha,alpha'-Trehalose 6-phosphate → D-Glucose 6-phosphate + D-Glucose  (cytosol)
   Genes: treC [EC042_4717]

49. Trehalose-phosphatase, EC 3.1.3.12
   H2O + Alpha,alpha'-Trehalose 6-phosphate → Phosphate + Trehalose  (cytosol)
   Genes: otsB [EC042_2061]

50. Alpha,alpha-trehalase, EC 3.2.1.28
   H2O + Trehalose → 2 D-Glucose  (cytosol)
   Genes: treF [EC042_3814]

51. UDPglucose--hexose-1-phosphate uridylyltransferase, EC 2.7.7.12
   Alpha-D-Galactose 1-phosphate + UDPglucose ⇌ D-Glucose 1-phosphate + UDPgalactose  (cytosol)
   Genes: galT [EC042_0778]

52. UDPglucose 4-epimerase, EC 5.1.3.2
   UDPglucose ⇌ UDPgalactose  (cytosol)
   Genes: galE [EC042_0779]

53. Amylomaltase (maltotetraose), EC 2.4.1.25
   Maltose + Maltotetraose → D-Glucose + Maltopentaose  (cytosol)
   Genes: malQ [EC042_3677]

54. Maltodextrin glucosidase (maltopentaose), EC 3.2.1.20, 3.2.1.74
   H2O + Maltopentaose → D-Glucose + Maltotetraose  (cytosol)
   Genes: malZ [EC042_0435]

55. Maltodextrin glucosidase (maltotetraose)
   H2O + Maltotetraose → D-Glucose + Maltotriose  (cytosol)
   Genes: malZ [EC042_0435]

56. Amylomaltase (maltotriose), EC 2.4.1.25
   Maltose + Maltotriose → D-Glucose + Maltotetraose  (cytosol)
   Genes: malQ [EC042_3677]

57. Maltodextrin glucosidase (maltotriose), EC 3.2.1.20
   H2O + Maltotriose → D-Glucose + Maltose  (cytosol)
   Genes: malZ [EC042_0435]

58. Maltose O-acetyltransferase, EC 2.3.1.79
   Acetyl-CoA + Maltose ⇌ Acetyl-maltose + CoA  (cytosol)
   Genes: maa [EC042_0496]

59. N-acetylmuramate 6-phosphate hydrolase, EC 4.2.1.126
   N-acetylmuramate 6-phosphate + H2O → N-Acetyl-D-glucosamine 6-phosphate + D-Lactate  (cytosol)
   Genes: murQ [EC042_2637]

60. N-acetylglucosamine-6-phosphate deacetylase, EC 3.5.1.25
   N-Acetyl-D-glucosamine 6-phosphate + H2O → Acetate + D-Glucosamine 6-phosphate  (cytosol)
   Genes: nagA [EC042_0705]

61. Glucosamine-6-phosphate deaminase, EC 3.5.99.6
   D-Glucosamine 6-phosphate + H2O → D-Fructose 6-phosphate + Ammonium  (cytosol)
   Genes: nagB [EC042_0706]

62. N-acetylmannosamine 6-phosphate epimerase, EC 5.1.3.9
   N-Acetyl-D-mannosamine 6-phosphate ⇌ N-Acetyl-D-glucosamine 6-phosphate  (cytosol)
   Genes: nanE [EC042_3507]

63. Alpha-amylase (periplasm)
   1,4-alpha-D-glucan → Maltohexaose  (periplasm)
   Genes: malS [EC042_3877]

64. Arbutin 6-phosphate glucohydrolase, EC 3.2.1.86
   Arbutin 6-phosphate + H2O → D-Glucose 6-phosphate + Hydroquinone  (cytosol)
   Genes: bglA [EC042_3113]

65. Acetyl-CoA:acetoacetyl-CoA transferase, EC 2.8.3.9, 2.8.3.8
   Acetoacetate + Acetyl-CoA → Acetoacetyl-CoA + Acetate  (cytosol)
   Genes: atoD [EC042_2462] and atoA [EC042_2463]

66. N-Acetylneuraminate lyase, EC 4.1.3.3
   N-Acetylneuraminate → N-Acetyl-D-mannosamine + Pyruvate  (cytosol)
   Genes: nanA [EC042_3509]

67. N-acetyl-D-mannosamine kinase, EC 2.7.1.60
   N-Acetyl-D-mannosamine + ATP → N-Acetyl-D-mannosamine 6-phosphate + ADP + H+  (cytosol)
   Genes: nanK [EC042_3506]

68. Adenosine hydrolase, EC 3.2.2.8, 3.2.2.7, 3.2.2.1
   Adenosine + H2O → Adenine + D-Ribose  (cytosol)
   Genes: rihC [EC042_0032]

69. Ribokinase, EC 2.7.1.15
   ATP + D-Ribose → ADP + H+ + Alpha-D-Ribose 5-phosphate  (cytosol)
   Genes: rbsK [EC042_4139]

70. Phosphopentomutase, EC 5.4.2.7, 5.4.2.2
   Alpha-D-Ribose 1-phosphate ⇌ Alpha-D-Ribose 5-phosphate  (cytosol)
   Genes: EC042_3641 or deoB [EC042_4880]

71. Ribose 5-phosphate phosphatase
   H2O + Alpha-D-Ribose 5-phosphate → Phosphate + D-Ribose  (cytosol)
   Genes: EC042_0911

72. Alcohol dehydrogenase (glycerol), EC 1.1.1.72, 1.1.1.21
   D-Glyceraldehyde + H+ + NADH ⇌ Glycerol + NAD+  (cytosol)
   Genes: adhC [EC042_0393]

73. Glycerol dehydrogenase, EC 1.1.1.6
   Glycerol + NAD+ → Dihydroxyacetone + H+ + NADH  (cytosol)
   Genes: gldA [EC042_4321]

74. Dihydroxyacetone phosphotransferase, EC 2.7.1.121
   Dihydroxyacetone + Phosphoenolpyruvate → Dihydroxyacetone phosphate + Pyruvate  (cytosol)
   Genes: dhaK [EC042_1256] and dhaL [EC042_1255] and dhaM [EC042_1254] and ptsH [EC042_2624] and ptsI [EC042_2625]

75. Glycerol kinase, EC 2.7.1.30
   ATP + Glycerol → ADP + Glycerol 3-phosphate + H+  (cytosol)
   Genes: glpK [EC042_4300]

76. Glycerol-3-phosphatase, EC 3.1.3.2, 3.1.3.21
   Glycerol 3-phosphate + H2O → Glycerol + Phosphate  (cytosol)
   Genes: EC042_0911

77. Aldehyde dehydrogenase (propanal, NADP)
   H2O + NADP+ + Propanal → 2 H+ + NADPH + Propionate (n-C3:0)  (cytosol)
   Genes: aldB [EC042_3898]

78. Aldehyde dehydrogenase (butanal, NAD)
   Butanal + H2O + NAD+ → Butyrate (n-C4:0) + 2 H+ + NADH  (cytosol)

79. Acetyl-CoA:butyrate-CoA transferase, EC 2.8.3.8
   Acetyl-CoA + Butyrate (n-C4:0) → Acetate + Butanoyl-CoA  (cytosol)
   Genes: atoD [EC042_2462] and atoA [EC042_2463]

80. Allantoate amidohydrolase, EC 3.5.3.9
   Allantoate + 2 H2O + 2 H+ → CO2 + 2 Ammonium + (-)-Ureidoglycolate  (cytosol)
   Genes: allC [EC042_0559]

81. Ureidoglycolate dehydrogenase, EC 1.1.1.154, 1.1.1.350
   NAD+ + (-)-Ureidoglycolate → H+ + NADH + Oxalureate  (cytosol)
   Genes: allD [EC042_0560]

82. Altronate hydrolase, EC 4.2.1.7
   D-Altronate → 2-Dehydro-3-deoxy-D-gluconate + H2O  (cytosol)
   Genes: uxaA [EC042_3385]

83. 2-dehydro-3-deoxygluconokinase, EC 2.7.1.45, 2.7.1.178
   2-Dehydro-3-deoxy-D-gluconate + ATP → 2-Dehydro-3-deoxy-D-gluconate 6-phosphate + ADP + H+  (cytosol)
   Genes: kdgK [EC042_3821]

84. Cinnamate dioxygenase, EC 1.14.12.19
   Trans-Cinnamate + H+ + NADH + O2 → Cis-3-(3-carboxyethenyl)-3,5-cyclohexadiene-1,2-diol + NAD+  (cytosol)
   Genes: hcaE [EC042_2742] and hcaF [EC042_2743] and hcaC [EC042_2744] and hcaD [EC042_2746]

85. 2,3-dihydroxycinnamate dehydrogenase, EC 1.3.1.87
   Cis-3-(3-carboxyethenyl)-3,5-cyclohexadiene-1,2-diol + NAD+ → 2,3-dihydroxicinnamic acid + H+ + NADH  (cytosol)
   Genes: hcaB [EC042_2745]

86. L-arabinose isomerase, EC 5.3.1.4, 5.3.1.5
   L-Arabinose ⇌ L-Ribulose  (cytosol)
   Genes: araA [EC042_0065]

87. L-ribulokinase (L-ribulose), EC 2.7.1.16
   ATP + L-Ribulose → ADP + H+ + L-Ribulose 5-phosphate  (cytosol)
   Genes: araB [EC042_0066]

88. L-ribulose-phosphate 4-epimerase, EC 5.1.3.4
   L-Ribulose 5-phosphate ⇌ D-Xylulose 5-phosphate  (cytosol)
   Genes: ulaF [EC042_4680] or sgbE [EC042_3889] or araD [EC042_0064]

89. Diacetylchitobiose-6-phosphate hydrolase
   Diacetylchitobiose-6-phosphate + H2O → N-Acetyl-D-glucosamine 6-phosphate + N-Acetyl-D-glucosamine  (cytosol)
   Genes: chbF [EC042_1899]

90. Cytidine hydrolase, EC 3.2.2.3, 3.2.2.8
   Cytidine + H2O → Cytosine + D-Ribose  (cytosol)
   Genes: rihB [EC042_2395] or rihA [EC042_0686] or rihC [EC042_0032]

91. 2,3-diaminopropionate amonnia lyase, EC 4.3.1.15
   2,3-diaminopropionate + H2O → 2 Ammonium + Pyruvate  (cytosol)
   Genes: EC042_3082

92. 2,5-diketo-D-gluconate reductase
   2,5-diketo-D-gluconate + H+ + NADPH → 2-Dehydro-L-gulonate + NADP+  (cytosol)
   Genes: dkgB [EC042_0200] or dkgA [EC042_3301]

93. 2-Dehydro-L-gulonate reductase to gluconate (NADH)
   2-Dehydro-L-gulonate + H+ + NADH → D-Gluconate + NAD+  (cytosol)
   Genes: tkrA [EC042_3859]

94. Gluconokinase, EC 2.7.1.12
   ATP + D-Gluconate → 6-Phospho-D-gluconate + ADP + H+  (cytosol)
   Genes: gntK [EC042_3703]

95. 2-Dehydro-L-gulonate reductase to gluconate (NADPH)
   2-Dehydro-L-gulonate + H+ + NADPH → D-Gluconate + NADP+  (cytosol)
   Genes: tkrA [EC042_3859]

96. 2-dehydro-L-gulonate reductase (NADH)
   2-Dehydro-L-gulonate + H+ + NADH → L-Idonate + NAD+  (cytosol)
   Genes: tkrA [EC042_3859]

97. 2-dehydro-L-gulonate reductase (NADPH)
   2-Dehydro-L-gulonate + H+ + NADPH → L-Idonate + NADP+  (cytosol)
   Genes: tkrA [EC042_3859]

98. 2,5-diketo-D-gluconate reductase (NADH)
   2,5-diketo-D-gluconate + H+ + NADH → 5-Dehydro-D-gluconate + NAD+  (cytosol)
   Genes: tkrA [EC042_3859]

99. 2,5-diketo-D-gluconate reductase (NADPH), EC 1.1.1.215
   2,5-diketo-D-gluconate + H+ + NADPH → 5-Dehydro-D-gluconate + NADP+  (cytosol)
   Genes: tkrA [EC042_3859]

100. Dihydropteridine reductase, EC 1.5.1.34
   6,7-Dihydropteridine + 3 H+ + NADPH → NADP+ + 5,6,7,8-tetrahydropteridine  (cytosol)
   Genes: nfnB [EC042_0612] Closed in the default model.

101. Dihydropteridine reductase (NADH), EC 1.5.1.34
   6,7-Dihydropteridine + 3 H+ + NADH → NAD+ + 5,6,7,8-tetrahydropteridine  (cytosol)
   Genes: nfnB [EC042_0612] Closed in the default model.

102. 2,3 dioxo-L-gulonate reductase, EC 1.1.1.130
   2,3-Dioxo-L-gulonate + H+ + NADH → 3-Dehydro-L-gulonate + NAD+  (cytosol)
   Genes: dlgD [EC042_3881]

103. 3-keto-L-gulonate kinase, EC 2.7.1.53
   3-Dehydro-L-gulonate + ATP → 3-keto-L-gulonate-6-phosphate + ADP + H+  (cytosol)
   Genes: lyxK [EC042_3886]

104. 3-keto-L-gulonate 6-phosphate decarboxylase, EC 4.1.1.85
   3-keto-L-gulonate-6-phosphate + H+ → CO2 + L-Xylulose 5-phosphate  (cytosol)
   Genes: sgbH [EC042_3887]

105. D(-)-tartrate dehydratase, EC 4.2.1.81
   D-tartrate → H2O + Oxaloacetate  (cytosol)
   Genes: fumA [EC042_1780]

106. L-fucose isomerase, EC 5.3.1.3
   L-Fucose ⇌ L-fuculose  (cytosol)
   Genes: fucI [EC042_3001]

107. L-fuculokinase, EC 2.7.1.51
   ATP + L-fuculose → ADP + L-Fuculose 1-phosphate + H+  (cytosol)
   Genes: fucK [EC042_3002]

108. Fructose-1-phosphate kinase, EC 2.7.1.56
   ATP + D-Fructose 1-phosphate → ADP + D-Fructose 1,6-bisphosphate + H+  (cytosol)
   Genes: fruK [EC042_2401]

109. Formyl-CoA Transferase, EC 2.8.3.16
   Formyl-CoA(4-) + Oxalate ⇌ Formate + Oxalyl-CoA  (cytosol)
   Genes: EC042_2594

110. Fructoselysine 3-epimerase
   Psicoselysine ⇌ Fructoselysine  (cytosol)
   Genes: frlC [EC042_3634]

111. Fructoselysine Kinase
   ATP + Fructoselysine → ADP + Fructoselysine Phosphate + H+  (cytosol)
   Genes: frlD [EC042_3635]

112. Glycerol-2-phosphate phosphatase, EC 3.1.3.19
   Glycerol 2-phosphate + H2O → Glycerol + Phosphate  (cytosol)
   Genes: suhB [EC042_2737]

113. Glycerol 2-phosphate phosphatase (periplasmic), EC 3.1.3.19
   Glycerol 2-phosphate + H2O → Glycerol + Phosphate  (periplasm)
   Genes: aphA [EC042_4424]

114. L-galactonate oxidoreductase, EC 1.1.1.
   L-Galactonate + NAD+ → H+ + NADH + D-Tagaturonate  (cytosol)
   Genes: EC042_4855

115. Glucuronate isomerase (D-galacturonate), EC 5.3.1.12
   D-Galacturonate ⇌ D-Tagaturonate  (cytosol)
   Genes: uxaC [EC042_3386]

116. Tagaturonate reductase, EC 1.1.1.58
   D-Altronate + NAD+ ⇌ H+ + NADH + D-Tagaturonate  (cytosol)
   Genes: uxaB [EC042_1654]

117. Galactonate dehydratase, EC 4.2.1.140, 4.2.1.6
   D-Galactonate → 2-Dehydro-3-deoxy-D-galactonate + H2O  (cytosol)
   Genes: dgoD [EC042_4048]

118. 2-dehydro-3-deoxygalactonokinase, EC 2.7.1.58, 2.7.1.178
   2-Dehydro-3-deoxy-D-galactonate + ATP → 2-Dehydro-3-deoxy-D-galactonate 6-phosphate + ADP + H+  (cytosol)
   Genes: dgoK [EC042_4050]

119. Aldose-1-epimerase, EC 5.1.3.3
   Beta D-Galactose → D-Galactose  (periplasm)
   Genes: galM [EC042_0776]

120. A-galactosidase (melibiose), EC 3.2.1.22
   H2O + Melibiose → D-Galactose + D-Glucose  (cytosol)
   Genes: melA [EC042_4485]

121. Galactokinase, EC 2.7.1.6
   ATP + D-Galactose ⇌ ADP + Alpha-D-Galactose 1-phosphate + H+  (cytosol)
   Genes: wcaK [EC042_2282] or galK [EC042_0777]

122. Galactitol-1-phosphate dehydrogenase, EC 1.1.1.251
   Galactitol 1-phosphate + NAD+ ⇌ H+ + NADH + D-Tagatose 6-phosphate  (cytosol)
   Genes: gatD [EC042_2323]

123. Phosphofructokinase, EC 2.7.1.11, 2.7.1.144, 2.7.1.56
   ATP + D-Tagatose 6-phosphate → ADP + H+ + D-Tagatose 1,6-biphosphate  (cytosol)
   Genes: pfkA [EC042_4290]

124. Glucarate dehydratase, EC 4.2.1.40
   D-Glucarate → 5-Dehydro-4-deoxy-D-glucarate + H2O  (cytosol)
   Genes: gudX [EC042_2986] or gudD [EC042_2985]

125. 5-dehydro-4-deoxyglucarate aldolase, EC 4.1.2.20
   5-Dehydro-4-deoxy-D-glucarate → 2-Hydroxy-3-oxopropanoate + Pyruvate  (cytosol)
   Genes: garL [EC042_3416]

126. Hydroxypyruvate isomerase, EC 5.3.1.22
   Hydroxypyruvate ⇌ 2-Hydroxy-3-oxopropanoate  (cytosol)
   Genes: hyi [EC042_0552]

127. Tartronate semialdehyde reductase, EC 1.1.1.60
   2-Hydroxy-3-oxopropanoate + H+ + NADH ⇌ (R)-Glycerate + NAD+  (cytosol)
   Genes: glxR [EC042_0553] or garR [EC042_3415]

128. Glucuronate isomerase (D-glucuronate), EC 5.3.1.12
   D-Glucuronate ⇌ D-Fructuronate  (cytosol)
   Genes: uxaC [EC042_3386]

129. Mannonate oxidoreductase, EC 1.1.1.57
   D-Mannonate + NAD+ ⇌ D-Fructuronate + H+ + NADH  (cytosol)
   Genes: uxuB [EC042_4828]

130. Hydroxypyruvate reductase (NADH), EC 1.1.1.26, 1.1.1.29, 1.1.1.81
   H+ + Hydroxypyruvate + NADH → (R)-Glycerate + NAD+  (cytosol)
   Genes: EC042_1098 or tkrA [EC042_3859]

131. Hydroxypyruvate reductase (NADPH), EC 1.1.1.79, 1.1.1.81
   H+ + Hydroxypyruvate + NADPH → (R)-Glycerate + NADP+  (cytosol)
   Genes: EC042_1098 or tkrA [EC042_3859]

132. Acetyl-CoA:hexanoate-CoA transferase, EC 2.8.3.8
   Acetyl-CoA + Hexanoate (n-C6:0) → Acetate + Hexanoyl-CoA (n-C6:0CoA)  (cytosol)
   Genes: atoD [EC042_2462] and atoA [EC042_2463]

133. Lyxose isomerase, EC 5.3.1.-
   L-Lyxose → L-Xylulose  (cytosol)
   Genes: rhaA [EC042_4276]

134. L-xylulokinase, EC 2.7.1.53
   ATP + L-Xylulose → ADP + H+ + L-Xylulose 5-phosphate  (cytosol)
   Genes: araB [EC042_0066] or lyxK [EC042_3886]

135. Malate decarboxylating oxidoreductase (decarboxylating), EC 1.1.1.83
   D-Malate + NAD+ → CO2 + NADH + Pyruvate  (cytosol)
   Genes: EC042_1965

136. D-mannonate hydrolyase, EC 4.2.1.8
   D-Mannonate → 2-Dehydro-3-deoxy-D-gluconate + H2O  (cytosol)
   Genes: uxuA [EC042_4827]

137. B-galactosidase, EC 3.2.1.23, 3.2.1.108
   H2O + Lactose → D-Galactose + D-Glucose  (cytosol)
   Genes: lacZ [EC042_0381]

138. B-galactosidase, EC 3.2.1.23, 3.2.1.108
   H2O + Lactose → D-Galactose + D-Glucose  (periplasm)
   Genes: bglX [EC042_2365]

139. 2-Oxobutanoate formate lyase, EC 2.3.1.54
   2-Oxobutanoate + CoA → Formate + Propanoyl-CoA  (cytosol)
   Genes: ((pflA [EC042_0992] and pflB [EC042_0993]) and grcA [EC042_2785]) or (pflA [EC042_0992] and pflB [EC042_0993]) or (pflA [EC042_0992] and tdcE [EC042_3406])

140. Phosphoglycolate phosphatase, EC 3.1.3.18
   2-Phosphoglycolate + H2O → Glycolate + Phosphate  (cytosol)
   Genes: gph [EC042_3646]

141. Glycolate oxidase
   Glycolate + Ubiquinone-8 → Glyoxylate + Ubiquinol-8  (cytosol)
   Genes: glcD [EC042_3262] and glcF [EC042_3260] and glcE [EC042_3261]

142. Glycolate oxidase
   Glycolate + Menaquinone 8 → Glyoxylate + Menaquinol 8  (cytosol)
   Genes: glcD [EC042_3262] and glcF [EC042_3260] and glcE [EC042_3261]

143. Glycolate oxidase
   2-Demethylmenaquinone 8 + Glycolate → 2-Demethylmenaquinol 8 + Glyoxylate  (cytosol)
   Genes: glcD [EC042_3262] and glcF [EC042_3260] and glcE [EC042_3261]

144. Phytase (periplasm)
   6 H2O + Myo-Inositol hexakisphosphate → Myo-Inositol + 6 Phosphate  (periplasm)
   Genes: appA [EC042_1065]

145. Phosphomannomutase, EC 5.4.2.8
   D-Mannose 1-phosphate ⇌ D-Mannose 6-phosphate  (cytosol)
   Genes: manB [EC042_2285]

146. Mannose 6-phosphate phosphatase
   H2O + D-Mannose 6-phosphate → D-Mannose + Phosphate  (cytosol)
   Genes: EC042_0911

147. Hexokinase (D-mannose:ATP), EC 2.7.1.1, 2.7.1.7
   ATP + D-Mannose → ADP + H+ + D-Mannose 6-phosphate  (cytosol)

148. Phosphopentomutase 2 (deoxyribose), EC 5.4.2.7
   2-Deoxy-D-ribose 1-phosphate ⇌ 2-Deoxy-D-ribose 5-phosphate  (cytosol)
   Genes: deoB [EC042_4880]

149. Deoxyribose-phosphate aldolase, EC 4.1.2.4
   2-Deoxy-D-ribose 5-phosphate → Acetaldehyde + Glyceraldehyde 3-phosphate  (cytosol)
   Genes: deoC [EC042_4878]

150. Phenylpropanoate Dioxygenase, EC 1.14.12.19
   H+ + NADH + O2 + Phenylpropanoate → Cis-3-(3-carboxyethyl)-3,5-cyclohexadiene-1,2-diol + NAD+  (cytosol)
   Genes: hcaE [EC042_2742] and hcaF [EC042_2743] and hcaC [EC042_2744] and hcaD [EC042_2746]

151. 2,3-dihydroxyphenylpropionate dehydrogenase, EC 1.3.1.87
   Cis-3-(3-carboxyethyl)-3,5-cyclohexadiene-1,2-diol + NAD+ → 3-(2,3-Dihydroxyphenyl)propanoate + H+ + NADH  (cytosol)
   Genes: hcaB [EC042_2745]

152. Ribose 1-phosphokinase
   ATP + Alpha-D-Ribose 1-phosphate → ADP + H+ + D-Ribose 1,5-bisphosphate  (cytosol)

153. Ribose-1,5-bisphosphokinase, EC 2.7.4.23
   ATP + D-Ribose 1,5-bisphosphate → ADP + 5-Phospho-alpha-D-ribose 1-diphosphate  (cytosol)
   Genes: phnN [EC042_4461]

154. Ribose 5-phosphate phosphatase
   H2O + Alpha-D-Ribose 5-phosphate → Phosphate + D-Ribose  (periplasm)
   Genes: aphA [EC042_4424]

155. L-rhamnose isomerase, EC 5.3.1.14
   L-Rhamnose ⇌ L-Rhamnulose  (cytosol)
   Genes: rhaA [EC042_4276]

156. Rhamnulokinase, EC 2.7.1.5
   ATP + L-Rhamnulose → ADP + H+ + L-Rhamnulose 1-phosphate  (cytosol)
   Genes: rhaB [EC042_4277]

157. L(+)-tartrate dehydratase, EC 4.2.1.32
   L-tartrate → H2O + Oxaloacetate  (cytosol)
   Genes: ttdA [EC042_3355] and ttdB [EC042_3356]

158. Taurine dioxygenase, EC 1.14.11.17
   2-Oxoglutarate + O2 + Taurine → Aminoacetaldehyde + CO2 + H+ + Sulfite + Succinate  (cytosol)
   Genes: tauD [EC042_0402]

159. UDP-N-acetyl-D-galactosamine pyrophosphohydrolase (periplasm), EC 3.6.1.45
   H2O + UDP-N-acetyl-D-galactosamine → N-Acetyl-D-galactosamine 1-phosphate + 2 H+ + UMP  (periplasm)
   Genes: ushA [EC042_0520]

160. N-acetyl-D-galactosamine 1-phosphatase (periplasm), EC 3.1.3.10
   N-Acetyl-D-galactosamine 1-phosphate + H2O → N-Acetyl-D-galactosamine + Phosphate  (periplasm)

161. UDP-N-acetyl-D-glucosamine pyrophosphohydrolase (periplasm), EC 3.6.1.45
   H2O + UDP-N-acetyl-D-glucosamine → N-Acetyl-D-glucosamine 1-phosphate + 2 H+ + UMP  (periplasm)
   Genes: ushA [EC042_0520]

162. N-acetyl-D-glucosamine 1-phosphatase (periplasm), EC 3.1.3.10
   N-Acetyl-D-glucosamine 1-phosphate + H2O → N-Acetyl-D-glucosamine + Phosphate  (periplasm)

163. Uridine hydrolase, EC 3.2.2.3
   H2O + Uridine → D-Ribose + Uracil  (cytosol)
   Genes: rihB [EC042_2395] or rihA [EC042_0686] or rihC [EC042_0032]

164. UDPgalactose pyrophosphohydrolase, EC 3.6.1.45
   H2O + UDPgalactose → Alpha-D-Galactose 1-phosphate + 2 H+ + UMP  (periplasm)
   Genes: ushA [EC042_0520]

165. D-galactose 1-phosphatase, EC 3.1.3.94
   Alpha-D-Galactose 1-phosphate + H2O → D-Galactose + Phosphate  (periplasm)
   Genes: agp [EC042_1078]

166. UDPglucose pyrophosphohydrolase, EC 3.6.1.8, 3.6.1.45, 3.6.1.9
   H2O + UDPglucose → D-Glucose 1-phosphate + 2 H+ + UMP  (periplasm)
   Genes: ushA [EC042_0520]

167. UDP-D-glucuronate pyrophosphohydrolase (periplasm)
   H2O + UDP-D-glucuronate → D-Glucuronate 1-phosphate + 2 H+ + UMP  (periplasm)
   Genes: ushA [EC042_0520]

168. Glucuronate 1-phosphate phosphatase (periplasm)
   D-Glucuronate 1-phosphate + H2O → D-Glucuronate + Phosphate  (periplasm)

169. Xylose isomerase, EC 5.3.1.5
   D-Xylose ⇌ D-Xylulose  (cytosol)
   Genes: xylA [EC042_3871]

170. Xylulokinase, EC 2.7.1.17
   ATP + D-Xylulose → ADP + H+ + D-Xylulose 5-phosphate  (cytosol)
   Genes: araB [EC042_0066] or xylB [EC042_3870]

171. Chitobiose-6-phosphate hydrolase
   Chitobiose-6-phosphate + H2O → N-Acetyl-D-glucosamine 6-phosphate + N-Acetyl-D-glucosamine  (cytosol)
   Genes: chbF [EC042_1899] Closed in the default model.

172. Deoxyribokinase, EC 2.7.1.15
   ATP + Deoxyribose → 2-Deoxy-D-ribose 5-phosphate + ADP + H+  (cytosol)
   Genes: EC042_4755

173. D Tagatose 1 phosphate kinase
   ATP + D-Tagatose-1-phosphate → ADP + H+ + D-Tagatose 1,6-biphosphate  (cytosol)
   Genes: pfkB [EC042_1888]

174. Alpha,alpha-trehalase (periplasm), EC 3.2.1.28
   H2O + Trehalose → 2 D-Glucose  (periplasm)
   Genes: treA [EC042_1253]

175. L-fucose isomerase, EC 5.3.1.3
   D Arabinose ⇌ D-Ribulose  (cytosol)
   Genes: fucI [EC042_3001]

176. Galactosamine-6-phosphate isomerase
   N Acetyl D galactosamine 6 phosphate → D-Tagatose 6-phosphate  (cytosol)
   Genes: agaI [EC042_3435]

177. Gamma-glutamyl-gamma aminobutyric acid dehydrogenase, EC 1.2.1.-
   Gamma-glutamyl-gamma-butyraldehyde + H2O + NADP+ ⇌ Gamma-glutamyl-gamma aminobutyric acid + 2 H+ + NADPH  (cytosol)
   Genes: puuC [EC042_1428]

178. Gamma-glutamyl-gamma-aminobutyric acid hydrolase, EC 3.5.1.94
   Gamma-glutamyl-gamma aminobutyric acid + H2O → 4-Aminobutanoate + L-Glutamate  (cytosol)
   Genes: puuD [EC042_1426]

179. Gamma glutamyl putrescine synthase, EC 6.3.1.11
   ATP + L-Glutamate + Putrescine → ADP + Gamma-glutamyl-putrescine + H+ + Phosphate  (cytosol)
   Genes: puuA [EC042_1425]

180. Gamma glutamyl putrescine oxidase
   Gamma-glutamyl-putrescine + H2O + O2 → Gamma-glutamyl-gamma-butyraldehyde + Hydrogen peroxide + Ammonium  (cytosol)
   Genes: puuB [EC042_1429]

Genes: tkrA, mhpA, lyxK, kdsD, srlQ, amyA, murQ, malS, bglA, atoD, atoA, nanA, rihC, acs, nagA, adhC, puuC, aldB, allC, uxaA, malQ, nanE, nanK, hcaE, hcaF, hcaC, hcaD, araA, chbF, rihB, rihA, dgoK, kdgK, dgoA, dhaK, dhaL, dhaM, ptsH, ptsI, hcaB, mhpB, EC042_3082, dkgB, dkgA, nfnB, dlgD, deoC, fumA, EC042_0911, fucI, fucK, fucA, fruK, frlB, EC042_2594, frlC, frlD, suhB, aphA, gpsA, nagB, EC042_4855, dgoD, agp, wcaK, galK, galM, melA, puuD, puuB, puuA, maa, gatD, garL, gudX, gudD, gldA, glcD, glcF, glcE, glpK, gntK, uxaC, mak, mhpC, mhpE, hyi, EC042_1098, aldA, fucO, manA, uxuB, prpD, rhaA, prpB, prpC, mtlD, EC042_1965, uxuA, acnB, malZ, malP, mmcD, sbm, sgbH, lacZ, bglX, pflA, pflB, grcA, tdcE, mhpD, pfkA, gph, EC042_2887, pgm, appA, manB, tdcD, EC042_3129, EC042_3641, deoB, pta, phnN, rbsK, araB, ulaF, sgbE, araD, rhaB, rhaD, srlD, uxaB, ttdA, ttdB, tauD, agaZ, agaY, gatZ, gatY, ushA, allD, galE, galT, xylA, xylB, EC042_4755, treC, otsB, pfkB, otsA, treF, treA, glxR, garR, agaI

Subsystem: Alternate Carbon Metabolism